Pathway: UDP-N-acetyl-alpha-D-glucosamine biosynthesis
Organism: Campylobacter lari (strain RM2100 / D67 / ATCC BAA-1060)

Class: Nucleotide-sugar biosynthesis

Sub-pathway: N-acetyl-alpha-D-glucosamine 1-phosphate from alpha-D-glucosamine 6-phosphate (route II)
Step 2 of 2: Bifunctional protein GlmU, gene glmU (Cla_0981), UniProt B9KCL5, EC 2.7.7.23, 2.3.1.157
  alpha-D-glucosamine 1-phosphate + acetyl-CoA = N-acetyl-alpha-D-glucosamine 1-phosphate + CoA + H(+) [RHEA:13725]
  N-acetyl-alpha-D-glucosamine 1-phosphate + UTP + H(+) = UDP-N-acetyl-alpha-D-glucosamine + diphosphate [RHEA:13509]
  Cofactors: Mg(2+)
  Location: Cytoplasm
  Evidence for the pathway: by sequence model

Sub-pathway: UDP-N-acetyl-alpha-D-glucosamine from N-acetyl-alpha-D-glucosamine 1-phosphate
Step 1 of 1: Bifunctional protein GlmU, gene glmU (Cla_0981), UniProt B9KCL5, EC 2.7.7.23, 2.3.1.157
  alpha-D-glucosamine 1-phosphate + acetyl-CoA = N-acetyl-alpha-D-glucosamine 1-phosphate + CoA + H(+) [RHEA:13725]
  N-acetyl-alpha-D-glucosamine 1-phosphate + UTP + H(+) = UDP-N-acetyl-alpha-D-glucosamine + diphosphate [RHEA:13509]
  Cofactors: Mg(2+)
  Location: Cytoplasm
  Function: Catalyzes the last two sequential reactions in the de novo biosynthetic pathway for UDP-N-acetylglucosamine (UDP-GlcNAc). The C-terminal domain catalyzes the transfer of acetyl group from acetyl coenzyme A to glucosamine-1-phosphate (GlcN-1-P) to produce N-acetylglucosamine-1-phosphate (GlcNAc-1-P), which is converted into UDP-GlcNAc by the transfer of uridine 5-monophosphate (from uridine 5-triphosphate), a reaction catalyzed by the N-terminal domain.
  Evidence for the pathway: by sequence model
